Pathway figure: TORC2 regulation of autophagy and the GAAC response during amino acid starvation
Paper: A role for TOR complex 2 signaling in promoting autophagy. Ariadne Vlahakis, et al. Autophagy. 2014 Nov;10(11):2085-2086. PMC4502789, Figure 1
Candidate Homo sapiens genes, from OCR of the figure and alias matching: SOX9, PPP3CA, LRPAP1, PPP3CC, CRTC1, EIF2AK4, PPP3R1, PPP3R2, CRTC2, PPP3CB

Caption: A model for TORC2 regulation of autophagy and the GAAC response during amino acid starvation. TORC2-Ypk1 promote autophagy during amino acid starvation in a pathway distinct from TORC1. Specifically, TORC2-Ypk1 promote autophagy by negatively regulating Cmd1/calmodulin-calcineurin, whose activity inhibits the GAAC response (Gcn2-Gcn4) required for amino acid starvation-induced autophagy.
